# cytochrome P450 family 72 subfamily A61
KEGG ortholog K24179
Symbol: CYP72A61
EC: 1.14.14.-

[Functional classification]
- KEGG Orthology (KO) > Brite Hierarchies > Protein families: metabolism > Cytochrome P450
- Cytochrome P450 > Cytochrome P450, plant type > CYP72 family

[References]
- Li L et al. Genome-wide identification and characterization of putative cytochrome P450 genes in the model legume Medicago truncatula. Planta 226:109-23 (2007) doi:10.1007/s00425-006-0473-z
- Fukushima EO et al. Combinatorial biosynthesis of legume natural and rare triterpenoids in engineered yeast. Plant Cell Physiol 54:740-9 (2013) doi:10.1093/pcp/pct015
